OGDC
Type: complex
Organism: Homo sapiens
Identifier: SIGNOR-C397
Members: DLD, DLST, OGDH, OGDHL

Targets:
- OGDC (complex) up-regulates the quantity of NADH (small molecule) by chemical modification. PMID 15953811
- OGDC (complex) up-regulates the quantity of succinyl-CoA(5-) (small molecule) by chemical modification. PMID 15953811
- OGDC (complex) down-regulates the quantity of 2-oxoglutarate(2-) (small molecule) by chemical modification. PMID 15953811